Gene list: ROOT_ENDODERMIS
Species: Arabidopsis thaliana
Database: PlantGSEA
Description: PO:0005059 root endodermis
Collection: other

Genes (44):
ABCG29, AGL21, ALMT1, AMT1;2, ARSK1, AT2G37950, AT3G05150, AT4G00940, AT4G05170, AT4G28890, B70, CEP1, CIPK16, CLE3, CLE7, ERF38, ESL1, EXO70B1, EXO70C2, EXO70G1, EXO70H4, EXO70H8, FAR1, FAR4, FAR5,
GAMMA-TIP, HA4, HKT1, IDD14, KNAT3, KNAT4, LHCB4.1, PCAP1, PERK14, PHB, RBCS1A, RCI3, RHD1, RWP1, SCR, SHN3, TUB8, UPS5, YSL2
